Pathway figure: SHARPIN regulates multiple signaling pathways in tumorigenesis
Paper: Shank-associated RH domain interactor signaling in tumorigenesis. Chong Zeng, et al. Oncol Lett. 2020 Sep;20(3):2579-2586. PMC7400965, F3
Possible Homo sapiens genes, matched automatically to the figure's text: PAX3, MITF, SOX10, PRMT5, SHARPIN, MDM2, PTEN

Caption: SHARPIN regulates multiple signaling pathways in tumorigenesis. A: SHARPIN mediates p53 ubiquitination and rapid degradation by the proteasome, which promotes tumorigenesis. B: SHARPIN interacts with PRMT5 and activates SOX10, PAX3 and MITF, which promotes tumorigenesis. PRMT5 also regulates PAX3 and MITF and inhibits p53 in tumorigenesis. C: SHARPIN upregulates Rap, which promotes melanoma development through p38 and JNK/c-Jun signaling. D: SHARPIN can bind with PTEN, which mediates tumorigenesis through the PI3K/AKT signaling pathway. SOX10, SRY-box transcription factor 10; MITF, melanocyte inducing transcription factor; PAX3, paired box 3; PRMT5, protein arginine methyltransferase 5; SHARPIN, shank-associated RH domain interactor; Rap1, ras-associated protein 1; JNK, c-Jun N-terminal kinases; MDM2, mouse double minute 2 homolog; PTEN, phosphatase and tensin homologue deleted on chromosome 10; PIP3, phosphatidylinositol (,,)-trisphosphate; PIP2, phosphatidylinositol (,)-bisphosphate; PI3K, phosphoinositide 3-kinases; p, phosphorylated; Ub, ubiquitinated.
